Organism: Homo sapiens
Source: iPTMnet

Substrates (phosphorylation sites) (1):
- ACVR1B (activin A receptor type 1B): T206 (SIGNOR); PMID 8622651

Enzyme: ACVR2B (activin A receptor type 2B)
